Organism: Homo sapiens

Regulation collected from pathway and interaction resources:
- CDK1 (Cyclin-dependent kinase 1) acts on [this gene product] [HINT, HPRD, HPRD-phos, Kinexus, PhosphoPoint, PhosphoSite, REACH, RLIMS-P, SIGNOR, SPIKE, Sparser, iPTMnet, phosphoELM; PMID 10779557, 17512944, 15541388, 19413330, 20068231, 16291951, 20647304, 29904102, 20471474, 25575812, 27016416, 28412249, 28780319]
- CCNB1 (G2/mitotic-specific cyclin-B1) acts on [this gene product] [HPRD, HPRD-phos, PhosphoSite, iPTMnet, phosphoELM; PMID 15541388, 19413330, 20068231]
- E2F4 (Transcription factor E2F4) activates [this gene product] [ACSN, SPIKE; PMID 15782160, 18319725]
- LNX1 (E3 ubiquitin-protein ligase LNX) inhibits [this gene product] [Lit-BM-17, SIGNOR; PMID 22087225, 22889411]
- MAPK1 (Mitogen-activated protein kinase 1) activates [this gene product] [REACH, SIGNOR, Sparser; PMID 27016416, 35546143]
- CCNB1+CDK1 complex activates [this gene product] [SIGNOR; PMID 15541388]
- CHFR (E3 ubiquitin-protein ligase CHFR) inhibits [this gene product] [SIGNOR; PMID 24012691]
- DLG1 (MAGUK scaffold protein DLG1) acts on [this gene product] [DOMINO, HPRD, IntAct, Lit-BM-17, PDZBase, SPIKE; PMID 10779557]
- MET (Hepatocyte growth factor receptor) acts on [this gene product] [PhosphoSite; PMID 31611604]
- SRC (Proto-oncogene tyrosine-protein kinase Src) activates [this gene product] [PhosphoSite, REACH, RLIMS-P, SIGNOR, Sparser, iPTMnet; PMID 27016416]
- ATM (Serine-protein kinase ATM) regulates transcription of [this gene product] [TRRUST; PMID 15220931]
- CREB1 (Cyclic AMP-responsive element-binding protein 1) induces transcription of [this gene product] [ExTRI, NTNU.Curated; PMID 16171862]
- hsa-miR-373-3p targets the mRNA of [this gene product] [miRecords; PMID 15685193]
- Small molecules without a cited paper, each acts on [this gene product]: 123631 [CancerDrugsDB]
- Phosphorylation at Thr9 by CDK1 [HPRD, KEA, PhosphoSite, REACH, RLIMS-P, SIGNOR, Sparser, phosphoELM; PMID 15541388, 19413330, 20068231, 16291951, 20471474, 25575812, 27016416, 28412249, 28780319]; CCNB1 [HPRD, KEA, PhosphoSite, SIGNOR, phosphoELM; PMID 15541388, 19413330, 20068231]
- Phosphorylation at Tyr74 by SRC [PhosphoSite, REACH, RLIMS-P, SIGNOR, Sparser; PMID 27016416]; MET [PhosphoSite]
- Phosphorylation at Tyr272 by SRC [PhosphoSite, REACH, RLIMS-P, SIGNOR, Sparser; PMID 27016416]
- Binding partners, no direction known: TP53 [BioGRID, HINT, HPRD, IntAct, Lit-BM-17; PMID 32237067, 17482142, 20622899]

Intercellular roles and location: intracellular, receptor
SignaLink pathways: Receptor tyrosine kinase

Target: PBK
Identifier: Q96KB5
Protein name: Lymphokine-activated killer T-cell-originated protein kinase